Automatic matches of the figure's words to Homo sapiens gene names (unchecked): NRAS, FLT3, KRAS, JAK2, GATA2, NPM1, TP53, EZH1, EZH2, SUZ12, DNMT3A, ASXL1, IDH1, TET2, IDH2
Automatic matches of the figure's words to Mus musculus gene names (unchecked): Nras, Flt3, Kras, Jak2, Gata2, Npm1, Ezh1, Ezh2, Suz12, Dnmt3a, Asxl1, Idh1, Tet2, Idh2

Caption: Analysis of co-occurrence and co-expression of epigenetic genes and other cellular regulatory processes. Interactions shown between genes considered to possess epigenetic modification processes and other cellular processes like transcriptional regulation and signalling and kinase pathways highlighting the intricate pathway association needing accounted for in the progression of knowledge around mutational profiles within myeloid malignancies.
Paper: The Impact of Epigenetic Modifications in Myeloid Malignancies. Deirdra Venney, et al. Int J Mol Sci. 2021 May;22(9):5013. PMC8125972, F1
Pathway figure: Impact of Epigenetic Modifications in Myeloid Malignancies
